Relations of Homo sapiens LINC01089 in Comparative Toxicogenomics Database, through Pathway Commons
Pathway Commons computed the links between genes from records about chemicals. Many just mean that two genes share a chemical or a treatment in the cited papers.

LINC01089 has its expression controlled by NOG [PMID 27188386].
LINC01089 has its state changed by AQP7 [PMID 11972053, 32406909]; AQP9 [PMID 11972053, 19341753, 32406909]; AS3MT [PMID 28537708, 32406909]; CTSL [PMID 23968587, 32406909]; GSTO1 [PMID 16930657, 32406909]; PNP [PMID 12928150, 19248796, 32406909]; SLCO1B1 [PMID 16479312, 32406909].
LINC01089 is affected by 17beta-estradiol [PMID 31614463]; N,N-diethyl-m-toluamide [PMID 28991164]; aflatoxin B1 [PMID 27153756]; aristolochic acid A [PMID 33212167]; arsenite(3-) [PMID 32406909]; bisphenol A [PMID 31601247]; cisplatin [PMID 27392435]; dorsomorphin [PMID 27188386]; doxorubicin [PMID 29803840]; fipronil [PMID 28991164]; fulvestrant [PMID 31601247]; gold molecular entity [PMID 34973136]; valproic acid [PMID 26272509, 27188386, 29154799].
LINC01089 is in a complex with G3BP1.